Organism: Homo sapiens
Type: enzyme
EC: 2.3.2.27
Location: Membrane; Endoplasmic reticulum membrane; Mitochondrion membrane; Multi-pass membrane protein
General function: Involved in protein binding
Specific function: Has E2-dependent E3 ubiquitin-protein ligase activity. May function together with E2 ubiquitin-conjugating enzymes UBE2D1/UBCH5A and UBE2D2/UBC4. Mediates ubiquitination of PXN/paxillin and Salmonella type III secreted protein sopA. May be involved in regulation of cell motility and localization of PXN/paxillin. Mediates the 'Lys-63'-linked polyubiquitination of JKAMP thereby regulating JKAMP function by decreasing its association with components of the proteasome and ERAD; the ubiquitination appears to involve E2 ubiquitin-conjugating enzyme UBE2N. Mediates the 'Lys-48'-linked polyubiquitination of TMEM173 at 'Lys-150' leading to its proteasomal degradation; the ubiquitination occurrs in mitochondria after viral transfection and regulates antiviral responses
Domains: zf-C3HC4 (PF00097)

Associated metabolites
Adenosine monophosphate; Pyrophosphate; Adenosine triphosphate; Phosphate

Gene Ontology
Function: cation binding; metal ion binding; binding; ion binding; transition metal ion binding; zinc ion binding; protein binding

References
PMID 14574404, PMID 14702039, PMID 15489334, PMID 19413330, PMID 14656967, PMID 19269966, PMID 9533025, PMID 11329381, PMID 12861019, PMID 16176924, PMID 19285439

Protein: E3 ubiquitin-protein ligase RNF5 (gene RNF5, UniProt Q99942, HMDBP09302, locus 6p21.3); also called HsRma1, Protein G16, RING finger protein 5, Ram1 homolog